Curated chemical-gene interactions, Comparative Toxicogenomics Database
Organism: Homo sapiens

Interactions in context:
- COMT protein results in increased methylation of the compound (PMID 11160877)
- the compound binds to and results in decreased activity of DDC protein (PMID 35151785)

Compound: Benserazide (MeSH D001545)
